Left side:
- CDP-choline [CDP-choline(1−)]: CHEBI:58779; formula C14H25N4O11P2, charge -1; SMILES C[N+](C)(C)CCOP(=O)([O-])OP(=O)([O-])OC[C@H]1O[C@@H](n2ccc(N)nc2=O)[C@H](O)[C@@H]1O
- 1,2-di-(9Z-octadecenoyl)-sn-glycerol [1,2-dioleoyl-sn-glycerol]: CHEBI:52333; formula C39H72O5, charge 0; SMILES CCCCCCCC/C=C\CCCCCCCC(=O)OC[C@H](CO)OC(=O)CCCCCCC/C=C\CCCCCCCC
Right side:
- 1,2-di-(9Z-octadecenoyl)-sn-glycero-3-phosphocholine [1,2-dioleoyl-sn-glycero-3-phosphocholine]: CHEBI:74669; formula C44H84NO8P, charge 0; SMILES CCCCCCCC/C=C\CCCCCCCC(=O)OC[C@H](COP(=O)([O-])OCC[N+](C)(C)C)OC(=O)CCCCCCC/C=C\CCCCCCCC
- CMP [cytidine 5'-monophosphate(2−)]: CHEBI:60377; formula C9H12N3O8P, charge -2; SMILES Nc1ccn([C@@H]2O[C@H](COP(=O)([O-])[O-])[C@@H](O)[C@H]2O)c(=O)n1
- H(+) [hydron]: CHEBI:15378; formula H, charge 1; SMILES [H+]
Reaction SMILES (left to right): C[N+](C)(C)CCOP(=O)([O-])OP(=O)([O-])OC[C@H]1O[C@@H](N2C=CC(N)=NC2=O)[C@H](O)[C@@H]1O.CCCCCCCC/C=C\CCCCCCCC(=O)OC[C@H](CO)OC(=O)CCCCCCC/C=C\CCCCCCCC>>CCCCCCCC/C=C\CCCCCCCC(=O)OC[C@H](COP(=O)([O-])OCC[N+](C)(C)C)OC(=O)CCCCCCC/C=C\CCCCCCCC.NC1=NC(=O)N([C@@H]2O[C@H](COP(=O)([O-])[O-])[C@@H](O)[C@H]2O)C=C1.[H+]
Status: approved, chemically balanced.

Enzymes curated in Swiss-Prot (6 proteins, 6 organisms):
- Homo sapiens (Human): CEPT1, Choline/ethanolaminephosphotransferase 1 (Q9Y6K0; physiological direction left-to-right; experimental; PMID:10191259)
- Gallus gallus (Chicken): CEPT1, Choline/ethanolaminephosphotransferase 1 (Q5ZKD1; physiological direction left-to-right; by similarity)
- Mus musculus (Mouse): Cept1, Choline/ethanolaminephosphotransferase 1 (Q8BGS7; physiological direction left-to-right; by similarity)
- Rattus norvegicus (Rat): Cept1, Choline/ethanolaminephosphotransferase 1 (Q6AXM5; physiological direction left-to-right; by similarity)
- Xenopus laevis (African clawed frog): cept1, Choline/ethanolaminephosphotransferase 1 (Q7ZYQ3; physiological direction left-to-right; by similarity)
- Xenopus tropicalis (Western clawed frog) (Silurana tropicalis): cept1, Choline/ethanolaminephosphotransferase 1 (Q28H54; physiological direction left-to-right; by similarity)

Literature: PMID:10191259, PMID:10893425

These participants make up RHEA:54240: CDP-choline + 1,2-di-(9Z-octadecenoyl)-sn-glycerol = 1,2-di-(9Z-octadecenoyl)-sn-glycero-3-phosphocholine + CMP + H(+)
Gene Ontology function: GO:0004142 diacylglycerol cholinephosphotransferase activity
Specific form of: CDP-choline + a 1,2-diacyl-sn-glycerol = a 1,2-diacyl-sn-glycero-3-phosphocholine + CMP + H(+) (RHEA:32939)
